Organism: Mus musculus

Components:
Intu (Protein inturned, UniProt Q059U7)
Fuz (Protein fuzzy homolog, UniProt Q3UYI6)
Wdpcp (WD repeat-containing and planar cell polarity effector protein fritz homolog, UniProt Q8C456)

Evidence: physical interaction evidence used in manual assertion (ECO:0000353); emdb:EMD-13790
References: PMID 35427153, PMID 27158779

Complex: CPLANE complex
Complex Portal accession: CPX-5026
Also called: Ciliogenesis and planar polarity effector complex

Plays a key role in ciliogenesis, in the definition of cell polarity and in embryonic development. Interacts with Cplane1 (Q8CE72) and Cplane2 (A2A825) to recruit peripheral IFT-A proteins to basal bodies. IFT-A (CPX-5027) and IFT-B (CPX-5028) are reported to control retrograde and anterograde traffic, respectively. In this way the CPLANE complex regulates cilia formation by controlling the organisation of the apical actin cytoskeleton and the positioning of the basal bodies at the apical cell surface, which in turn is essential for the normal orientation of elongating ciliary microtubules.

Properties: The complex adopts a crescent-like architecture and interacts with PI(3)P and to a lesser extent with PI(4)P and PI(5)P mainly via Intu. This may enable it to tether and bridge vesicles to target membranes before fusion

Gene Ontology: regulation of cilium assembly (GO:1902017); intraciliary transport (GO:0042073); establishment of planar polarity (GO:0001736); cilium (GO:0005929); neural tube development (GO:0021915)